protocadherin-10, delta 2
KEGG ortholog K28836
Symbol: PCDH10

Pathways
Cadherin signaling (map04519)

Genes in model organisms
Homo sapiens (human): PCDH10
